ethylene biosynthesis III (microbes) (MetaCyc pathway)

8 reactions in ModelSEED biochemistry, ordered through shared intermediates.

1. 2 H+ + 2 O2- => O2 + H2O2
  superoxide:superoxide oxidoreductase, rxn00206; EC 1.15.1.1
2. L-Methionine + 2-Oxo-carboxylates <=> 4-methylthio 2-oxobutyrate + Amino-Acids-20
  L-methionine:2-oxo-acid aminotransferase, rxn20668; EC 2.6.1.88
3. 4-methylthio 2-oxobutyrate + Hydrogen oxide => 2 CO2 + MTTL + Ethylene
  RXN-12539.c, rxn22982
4. NAD + H+ + 2 Fe2-siderophores <=> NADH + 2 Cytochromes-CL-Red
  unnamed reaction, rxn42630; EC 1.16.1.7
5. Fe2-siderophores <=> Fe+2 + Siderophore
  unnamed reaction, rxn46075
6. H2O2 + H+ + Fe+2 <=> H2O + Fe+3 + Hydrogen oxide
  Fenton reaction, rxn22983
7. NADH + 2 Fe+3 => NAD + H+ + 2 Fe+2
  Fe2+:NAD+ oxidoreductase, rxn00068; EC 1.16.1.7
8. 2 O2- + 2 Fe+3 => 2 O2 + 2 Fe+2
  RXN-12541.c, rxn22984

Classes: Ethylene Biosynthesis; Plant Hormone Biosynthesis; Hormone Biosynthesis